Organism: Mus musculus

Receptors in cell-cell communication lists:
- Gria1 (Glutamate receptor 1): listed by ConnectomeDB2025; PMID 23522044

Ligand: Cnih2
Protein name: Protein cornichon homolog 2